pyridoxal 5'-phosphate synthase
Rhea reaction RHEA:15817 (part 1 of 2)

Enzyme classification: EC 1.4.3.5, pyridoxal 5'-phosphate synthase
Equation: pyridoxamine 5'-phosphate + O2 + H2O = pyridoxal 5'-phosphate + H2O2 + NH4(+)
Left side:
- pyridoxamine 5'-phosphate [pyridoxamine 5'-phosphate(1−)]: CHEBI:58451; formula C8H12N2O5P, charge -1; SMILES Cc1ncc(COP(=O)([O-])[O-])c(C[NH3+])c1O
- O2 [dioxygen]: CHEBI:15379; formula O2, charge 0; SMILES O=O
- H2O [water]: CHEBI:15377; formula H2O, charge 0; SMILES O
Right side:
- pyridoxal 5'-phosphate [pyridoxal 5'-phosphate(2−)]: CHEBI:597326; formula C8H8NO6P, charge -2; SMILES Cc1ncc(COP(=O)([O-])[O-])c(C=O)c1O
- H2O2 [hydrogen peroxide]: CHEBI:16240; formula H2O2, charge 0; SMILES OO
- NH4(+) [ammonium]: CHEBI:28938; formula H4N, charge 1; SMILES [NH4+]
Reaction SMILES (left to right): CC1=C(O)C(C[NH3+])=C(COP(=O)([O-])[O-])C=N1.O=O.[H]O[H]>>[H]C(=O)C1=C(COP(=O)([O-])[O-])C=NC(C)=C1O.[H]OO[H].[H][N+]([H])([H])[H]
Status: approved, chemically balanced.
Gene Ontology function: GO:0004733 pyridoxamine phosphate oxidase activity
Cross-references: EcoCyc PMPOXI-RXN; MetaCyc PMPOXI-RXN; Reactome R-HSA-965079.2; KEGG R00277
Comment: Published in: "Identification of a second pyridoxine (pyridoxamine) 50-phosphate oxidase in Arabidopsis thaliana." Sang Y., Goertzen L.R., Tzou Y.-M., Locy R.D., Singh N.K. Acta Physiol. Plant. 33:559-566(2011)

Enzymes curated in Swiss-Prot (358 proteins, 355 organisms):
- Arabidopsis thaliana (Mouse-ear cress): PPOX1, Pyridoxine/pyridoxamine 5'-phosphate oxidase 1, chloroplastic (Q9LTX3; experimental; PMID:17224143, PMID:17873088); PPOX2, Pyridoxine/pyridoxamine 5'-phosphate oxidase 2 (Q9ZPY1; experimental)
- Bombyx mori (Silk moth): PNPO, Pyridoxine/pyridoxamine 5'-phosphate oxidase (Q1PCB0; physiological direction left-to-right; experimental; PMID:19523068)
- Escherichia coli (strain K12): pdxH, Pyridoxine/pyridoxamine 5'-phosphate oxidase (P0AFI7; experimental; PMID:11786019, PMID:7860596, PMID:9693059)
- Homo sapiens (Human): PNPO, Pyridoxine-5'-phosphate oxidase (Q9NVS9; physiological direction left-to-right; experimental; PMID:12824491, PMID:15182361, PMID:15772097)
- Acaryochloris marina (strain MBIC 11017): pdxH, Pyridoxine/pyridoxamine 5'-phosphate oxidase (B0C079; by sequence model)
- Acidiphilium cryptum (strain JF-5): pdxH, Pyridoxine/pyridoxamine 5'-phosphate oxidase (A5FWR6; by sequence model)
- Acidothermus cellulolyticus (strain ATCC 43068 / DSM 8971 / 11B): pdxH, Pyridoxine/pyridoxamine 5'-phosphate oxidase (A0LR32; by sequence model)
- Acidovorax sp. (strain JS42): pdxH, Pyridoxine/pyridoxamine 5'-phosphate oxidase (A1W7K9; by sequence model)
- Acinetobacter baumannii (strain AB0057): pdxH, Pyridoxine/pyridoxamine 5'-phosphate oxidase (B7ICC6; by sequence model)
- Acinetobacter baumannii (strain ACICU): pdxH, Pyridoxine/pyridoxamine 5'-phosphate oxidase (B2I1H7; by sequence model)
- Acinetobacter baumannii (strain ATCC 17978 / DSM 105126 / CIP 53.77 / LMG 1025 / NCDC KC755 / 5377): pdxH, Pyridoxine/pyridoxamine 5'-phosphate oxidase (A3M9W4; by sequence model)
- Acinetobacter baumannii (strain AYE): pdxH, Pyridoxine/pyridoxamine 5'-phosphate oxidase (B0V9C9; by sequence model)
- Acinetobacter baumannii (strain SDF): pdxH, Pyridoxine/pyridoxamine 5'-phosphate oxidase (B0VNC8; by sequence model)
- Acinetobacter baylyi (strain ATCC 33305 / BD413 / ADP1): pdxH, Pyridoxine/pyridoxamine 5'-phosphate oxidase (Q6F718; by sequence model)
- Actinobacillus pleuropneumoniae serotype 3 (strain JL03): pdxH, Pyridoxine/pyridoxamine 5'-phosphate oxidase (B0BU37; by sequence model)
- Actinobacillus pleuropneumoniae serotype 5b (strain L20): pdxH, Pyridoxine/pyridoxamine 5'-phosphate oxidase (A3N3U7; by sequence model)
- Actinobacillus pleuropneumoniae serotype 7 (strain AP76): pdxH, Pyridoxine/pyridoxamine 5'-phosphate oxidase (B3GZF5; by sequence model)
- Actinobacillus succinogenes (strain ATCC 55618 / DSM 22257 / CCUG 43843 / 130Z): pdxH, Pyridoxine/pyridoxamine 5'-phosphate oxidase (A6VKX9; by sequence model)
- Aeromonas hydrophila subsp. hydrophila (strain ATCC 7966 / DSM 30187 / BCRC 13018 / CCUG 14551 / JCM 1027 / KCTC 2358 / NCIMB 9240 / NCTC 8049): pdxH, Pyridoxine/pyridoxamine 5'-phosphate oxidase (A0KI46; by sequence model)
- Aeromonas salmonicida (strain A449): pdxH, Pyridoxine/pyridoxamine 5'-phosphate oxidase (A4SKR0; by sequence model)
- Agrobacterium fabrum (strain C58 / ATCC 33970) (Agrobacterium tumefaciens (strain C58)): pdxH, Pyridoxine/pyridoxamine 5'-phosphate oxidase (Q8UHC2; by sequence model)
- Albidiferax ferrireducens (strain ATCC BAA-621 / DSM 15236 / T118) (Rhodoferax ferrireducens): pdxH, Pyridoxine/pyridoxamine 5'-phosphate oxidase (Q21WR9; by sequence model)
- Alcanivorax borkumensis (strain ATCC 700651 / DSM 11573 / NCIMB 13689 / SK2): pdxH, Pyridoxine/pyridoxamine 5'-phosphate oxidase (Q0VSU8; by sequence model)
- Aliarcobacter butzleri (strain RM4018) (Arcobacter butzleri): pdxH, Pyridoxine/pyridoxamine 5'-phosphate oxidase (A8EV17; by sequence model)
- Aliivibrio fischeri (strain ATCC 700601 / ES114) (Vibrio fischeri): pdxH, Pyridoxine/pyridoxamine 5'-phosphate oxidase (Q5DYB5; by sequence model)
- Aliivibrio fischeri (strain MJ11) (Vibrio fischeri): pdxH, Pyridoxine/pyridoxamine 5'-phosphate oxidase (B5EVT2; by sequence model)
- Aliivibrio salmonicida (strain LFI1238) (Vibrio salmonicida (strain LFI1238)): pdxH, Pyridoxine/pyridoxamine 5'-phosphate oxidase (B6EQ13; by sequence model)
- Alkalilimnicola ehrlichii (strain ATCC BAA-1101 / DSM 17681 / MLHE-1): pdxH, Pyridoxine/pyridoxamine 5'-phosphate oxidase (Q0A757; by sequence model)
- Alteromonas mediterranea (strain DSM 17117 / CIP 110805 / LMG 28347 / Deep ecotype): pdxH, Pyridoxine/pyridoxamine 5'-phosphate oxidase (B4RVA4; by sequence model)
- Anaeromyxobacter dehalogenans (strain 2CP-C): pdxH, Pyridoxine/pyridoxamine 5'-phosphate oxidase (Q2IHV2; by sequence model)
- Anaplasma marginale (strain St. Maries): pdxH, Pyridoxine/pyridoxamine 5'-phosphate oxidase (Q5PBF2; by sequence model)
- Anaplasma phagocytophilum (strain HZ): pdxH, Pyridoxine/pyridoxamine 5'-phosphate oxidase (Q2GJ82; by sequence model)
- Azorhizobium caulinodans (strain ATCC 43989 / DSM 5975 / JCM 20966 / LMG 6465 / NBRC 14845 / NCIMB 13405 / ORS 571): pdxH, Pyridoxine/pyridoxamine 5'-phosphate oxidase (A8HRJ3; by sequence model)
- Azotobacter vinelandii (strain DJ / ATCC BAA-1303): pdxH, Pyridoxine/pyridoxamine 5'-phosphate oxidase (C1DEH4; by sequence model)
- Bacteroides fragilis (strain ATCC 25285 / DSM 2151 / CCUG 4856 / JCM 11019 / LMG 10263 / NCTC 9343 / Onslow / VPI 2553 / EN-2): pdxH, Pyridoxine/pyridoxamine 5'-phosphate oxidase (Q5LFJ5; by sequence model)
- Bacteroides fragilis (strain YCH46): pdxH, Pyridoxine/pyridoxamine 5'-phosphate oxidase (Q64WC2; by sequence model)
- Bacteroides thetaiotaomicron (strain ATCC 29148 / DSM 2079 / JCM 5827 / CCUG 10774 / NCTC 10582 / VPI-5482 / E50): pdxH, Pyridoxine/pyridoxamine 5'-phosphate oxidase (Q8A7E7; by sequence model)
- Bartonella bacilliformis (strain ATCC 35685 / KC583 / Herrer 020/F12,63): pdxH, Pyridoxine/pyridoxamine 5'-phosphate oxidase (A1URW0; by sequence model)
- Bartonella henselae (strain ATCC 49882 / DSM 28221 / CCUG 30454 / Houston 1) (Rochalimaea henselae): pdxH, Pyridoxine/pyridoxamine 5'-phosphate oxidase (Q6G4D7; by sequence model)
- Bartonella quintana (strain Toulouse) (Rochalimaea quintana): pdxH, Pyridoxine/pyridoxamine 5'-phosphate oxidase (Q6G0E0; by sequence model)
- Baumannia cicadellinicola subsp. Homalodisca coagulata: pdxH, Pyridoxine/pyridoxamine 5'-phosphate oxidase (Q1LU04; by sequence model)
- Bdellovibrio bacteriovorus (strain ATCC 15356 / DSM 50701 / NCIMB 9529 / HD100): pdxH, Pyridoxine/pyridoxamine 5'-phosphate oxidase (Q6MK45; by sequence model)
- Blochmanniella floridana: pdxH, Pyridoxine/pyridoxamine 5'-phosphate oxidase (Q7VR53; by sequence model)
- Blochmanniella pennsylvanica (strain BPEN): pdxH, Pyridoxine/pyridoxamine 5'-phosphate oxidase (Q492T8; by sequence model)
- Bordetella avium (strain 197N): pdxH, Pyridoxine/pyridoxamine 5'-phosphate oxidase (Q2KVR0; by sequence model)
- Bordetella bronchiseptica (strain ATCC BAA-588 / NCTC 13252 / RB50) (Alcaligenes bronchisepticus): pdxH, Pyridoxine/pyridoxamine 5'-phosphate oxidase (Q7WG77; by sequence model)
- Bordetella parapertussis (strain 12822 / ATCC BAA-587 / NCTC 13253): pdxH, Pyridoxine/pyridoxamine 5'-phosphate oxidase (Q7W4Q1; by sequence model)
- Bordetella pertussis (strain Tohama I / ATCC BAA-589 / NCTC 13251): pdxH, Pyridoxine/pyridoxamine 5'-phosphate oxidase (Q7VU72; by sequence model)
- Bordetella petrii (strain ATCC BAA-461 / DSM 12804 / CCUG 43448 / CIP 107267 / Se-1111R): pdxH, Pyridoxine/pyridoxamine 5'-phosphate oxidase (A9I847; by sequence model)
- Bos taurus (Bovine): PNPO, Pyridoxine-5'-phosphate oxidase (Q5E9K3; physiological direction left-to-right; by similarity)
- Bradyrhizobium diazoefficiens (strain JCM 10833 / BCRC 13528 / IAM 13628 / NBRC 14792 / USDA 110): pdxH, Pyridoxine/pyridoxamine 5'-phosphate oxidase (Q89RY8; by sequence model)
- Bradyrhizobium sp. (strain BTAi1 / ATCC BAA-1182): pdxH, Pyridoxine/pyridoxamine 5'-phosphate oxidase (A5EEN4; by sequence model)
- Bradyrhizobium sp. (strain ORS 278): pdxH, Pyridoxine/pyridoxamine 5'-phosphate oxidase (A4YQ21; by sequence model)
- Brucella abortus (strain 2308): pdxH, Pyridoxine/pyridoxamine 5'-phosphate oxidase (Q2YMD1; by sequence model)
- Brucella abortus (strain S19): pdxH, Pyridoxine/pyridoxamine 5'-phosphate oxidase (B2S9Q7; by sequence model)
- Brucella abortus biovar 1 (strain 9-941): pdxH, Pyridoxine/pyridoxamine 5'-phosphate oxidase (Q57EU9; by sequence model)
- Brucella anthropi (strain ATCC 49188 / DSM 6882 / CCUG 24695 / JCM 21032 / LMG 3331 / NBRC 15819 / NCTC 12168 / Alc 37) (Ochrobactrum anthropi): pdxH, Pyridoxine/pyridoxamine 5'-phosphate oxidase (A6WWA8; by sequence model)
- Brucella canis (strain ATCC 23365 / NCTC 10854 / RM-666): pdxH, Pyridoxine/pyridoxamine 5'-phosphate oxidase (A9M8J1; by sequence model)
- Brucella melitensis biotype 1 (strain ATCC 23456 / CCUG 17765 / NCTC 10094 / 16M): pdxH, Pyridoxine/pyridoxamine 5'-phosphate oxidase (Q8YFK3; by sequence model)
- Brucella melitensis biotype 2 (strain ATCC 23457): pdxH, Pyridoxine/pyridoxamine 5'-phosphate oxidase (C0RHC3; by sequence model)
- Brucella ovis (strain ATCC 25840 / 63/290 / NCTC 10512): pdxH, Pyridoxine/pyridoxamine 5'-phosphate oxidase (A5VNZ1; by sequence model)
- Brucella suis (strain ATCC 23445 / NCTC 10510): pdxH, Pyridoxine/pyridoxamine 5'-phosphate oxidase (B0CKA2; by sequence model)
- Brucella suis biovar 1 (strain 1330): pdxH, Pyridoxine/pyridoxamine 5'-phosphate oxidase (Q8G2A9; by sequence model)
- Burkholderia ambifaria (strain ATCC BAA-244 / DSM 16087 / CCUG 44356 / LMG 19182 / AMMD) (Burkholderia cepacia (strain AMMD)): pdxH, Pyridoxine/pyridoxamine 5'-phosphate oxidase (Q0BCF1; by sequence model)
- Burkholderia ambifaria (strain MC40-6): pdxH, Pyridoxine/pyridoxamine 5'-phosphate oxidase (B1YVG1; by sequence model)
- Burkholderia cenocepacia (strain ATCC BAA-245 / DSM 16553 / LMG 16656 / NCTC 13227 / J2315 / CF5610) (Burkholderia cepacia (strain J2315)): pdxH, Pyridoxine/pyridoxamine 5'-phosphate oxidase (B4E9I1; by sequence model)
- Burkholderia cenocepacia (strain HI2424): pdxH, Pyridoxine/pyridoxamine 5'-phosphate oxidase (A0K9Z1; by sequence model)
- Burkholderia lata (strain ATCC 17760 / DSM 23089 / LMG 22485 / NCIMB 9086 / R18194 / 383): pdxH, Pyridoxine/pyridoxamine 5'-phosphate oxidase (Q39DH2; by sequence model)
- Burkholderia mallei (strain ATCC 23344): pdxH, Pyridoxine/pyridoxamine 5'-phosphate oxidase (Q62M91; by sequence model)
- Burkholderia mallei (strain NCTC 10229): pdxH, Pyridoxine/pyridoxamine 5'-phosphate oxidase (A2S933; by sequence model)
- Burkholderia mallei (strain NCTC 10247): pdxH, Pyridoxine/pyridoxamine 5'-phosphate oxidase (A3MHF0; by sequence model)
- Burkholderia mallei (strain SAVP1): pdxH, Pyridoxine/pyridoxamine 5'-phosphate oxidase (A1V1A2; by sequence model)
- Burkholderia multivorans (strain ATCC 17616 / 249): pdxH, Pyridoxine/pyridoxamine 5'-phosphate oxidase (A9AGI1; by sequence model)
- Burkholderia orbicola (strain AU 1054): pdxH, Pyridoxine/pyridoxamine 5'-phosphate oxidase (Q1BU45; by sequence model)
- Burkholderia orbicola (strain MC0-3): pdxH, Pyridoxine/pyridoxamine 5'-phosphate oxidase (B1JXH8; by sequence model)
- Burkholderia pseudomallei (strain 1106a): pdxH, Pyridoxine/pyridoxamine 5'-phosphate oxidase (A3NS64; by sequence model)
- Burkholderia pseudomallei (strain 1710b): pdxH, Pyridoxine/pyridoxamine 5'-phosphate oxidase (Q3JVD0; by sequence model)
- Burkholderia pseudomallei (strain 668): pdxH, Pyridoxine/pyridoxamine 5'-phosphate oxidase (A3N6I1; by sequence model)
- Burkholderia pseudomallei (strain K96243): pdxH, Pyridoxine/pyridoxamine 5'-phosphate oxidase (Q63WN7; by sequence model)
- Burkholderia thailandensis (strain ATCC 700388 / DSM 13276 / CCUG 48851 / CIP 106301 / E264): pdxH, Pyridoxine/pyridoxamine 5'-phosphate oxidase (Q2T0M6; by sequence model)
- Burkholderia vietnamiensis (strain G4 / LMG 22486) (Burkholderia cepacia (strain R1808)): pdxH, Pyridoxine/pyridoxamine 5'-phosphate oxidase (A4JHA1; by sequence model)
- Caenorhabditis elegans: F57B9.1, Putative pyridoxamine 5'-phosphate oxidase (Q20939)
- Caulobacter vibrioides (strain ATCC 19089 / CIP 103742 / CB 15) (Caulobacter crescentus): pdxH, Pyridoxine/pyridoxamine 5'-phosphate oxidase (Q9A9Q6; by sequence model)
- Caulobacter vibrioides (strain NA1000 / CB15N) (Caulobacter crescentus): pdxH, Pyridoxine/pyridoxamine 5'-phosphate oxidase (B8H292; by sequence model)
- Cereibacter sphaeroides (strain ATCC 17023 / DSM 158 / JCM 6121 / CCUG 31486 / LMG 2827 / NBRC 12203 / NCIMB 8253 / ATH 2.4.1.) (Rhodobacter sphaeroides): pdxH, Pyridoxine/pyridoxamine 5'-phosphate oxidase (Q3J3Y3; by sequence model)
- Cereibacter sphaeroides (strain ATCC 17029 / ATH 2.4.9) (Rhodobacter sphaeroides): pdxH, Pyridoxine/pyridoxamine 5'-phosphate oxidase (A3PIG5; by sequence model)
- Chelativorans sp. (strain BNC1): pdxH, Pyridoxine/pyridoxamine 5'-phosphate oxidase (Q11KF1; by sequence model)
- Christiangramia forsetii (strain DSM 17595 / CGMCC 1.15422 / KT0803) (Gramella forsetii): pdxH, Pyridoxine/pyridoxamine 5'-phosphate oxidase (A0M2G0; by sequence model)
- Chromobacterium violaceum (strain ATCC 12472 / DSM 30191 / JCM 1249 / CCUG 213 / NBRC 12614 / NCIMB 9131 / NCTC 9757 / MK): pdxH, Pyridoxine/pyridoxamine 5'-phosphate oxidase (Q7P203; by sequence model)
- Chromohalobacter israelensis (strain ATCC BAA-138 / DSM 3043 / CIP 106854 / NCIMB 13768 / 1H11) (Chromohalobacter salexigens): pdxH, Pyridoxine/pyridoxamine 5'-phosphate oxidase (Q1QWA6; by sequence model)
- Citrobacter koseri (strain ATCC BAA-895 / CDC 4225-83 / SGSC4696): pdxH, Pyridoxine/pyridoxamine 5'-phosphate oxidase (A8AH19; by sequence model)
- Colwellia psychrerythraea (strain 34H / ATCC BAA-681) (Vibrio psychroerythus): pdxH, Pyridoxine/pyridoxamine 5'-phosphate oxidase (Q487G8; by sequence model)
- Coxiella burnetii (strain RSA 493 / Nine Mile phase I): pdxH, Pyridoxine/pyridoxamine 5'-phosphate oxidase (Q83D18; by sequence model)
- Crocosphaera subtropica (strain ATCC 51142 / BH68) (Cyanothece sp. (strain ATCC 51142)): pdxH, Pyridoxine/pyridoxamine 5'-phosphate oxidase (B1WR90; by sequence model)
- Cronobacter sakazakii (strain ATCC BAA-894) (Enterobacter sakazakii): pdxH, Pyridoxine/pyridoxamine 5'-phosphate oxidase (A7MMK2; by sequence model)
- Cupriavidus metallidurans (strain ATCC 43123 / DSM 2839 / NBRC 102507 / CH34) (Ralstonia metallidurans): pdxH, Pyridoxine/pyridoxamine 5'-phosphate oxidase (Q1LK07; by sequence model)
- Cupriavidus necator (strain ATCC 17699 / DSM 428 / KCTC 22496 / NCIMB 10442 / H16 / Stanier 337) (Ralstonia eutropha): pdxH, Pyridoxine/pyridoxamine 5'-phosphate oxidase (Q0K7Z0; by sequence model)
- Cupriavidus pinatubonensis (strain JMP 134 / LMG 1197) (Cupriavidus necator (strain JMP 134)): pdxH, Pyridoxine/pyridoxamine 5'-phosphate oxidase (Q474I9; by sequence model)
- Cupriavidus taiwanensis (strain DSM 17343 / BCRC 17206 / CCUG 44338 / CIP 107171 / LMG 19424 / R1) (Ralstonia taiwanensis (strain LMG 19424)): pdxH, Pyridoxine/pyridoxamine 5'-phosphate oxidase (B3R5Q8; by sequence model)
- Cyanothece sp. (strain PCC 7425 / ATCC 29141): pdxH, Pyridoxine/pyridoxamine 5'-phosphate oxidase (B8HMK7; by sequence model)
- Cytophaga hutchinsonii (strain ATCC 33406 / DSM 1761 / CIP 103989 / NBRC 15051 / NCIMB 9469 / D465): pdxH, Pyridoxine/pyridoxamine 5'-phosphate oxidase (Q11U72; by sequence model)
- Deinococcus deserti (strain DSM 17065 / CIP 109153 / LMG 22923 / VCD115): pdxH, Pyridoxine/pyridoxamine 5'-phosphate oxidase (C1D0Z0; by sequence model)
- Deinococcus geothermalis (strain DSM 11300 / CIP 105573 / AG-3a): pdxH, Pyridoxine/pyridoxamine 5'-phosphate oxidase (Q1J188; by sequence model)
- Deinococcus radiodurans (strain ATCC 13939 / DSM 20539 / JCM 16871 / CCUG 27074 / LMG 4051 / NBRC 15346 / NCIMB 9279 / VKM B-1422 / R1): pdxH, Pyridoxine/pyridoxamine 5'-phosphate oxidase (Q9RX20; by sequence model)
- Dichelobacter nodosus (strain VCS1703A): pdxH, Pyridoxine/pyridoxamine 5'-phosphate oxidase (A5EXX0; by sequence model)
- Dictyostelium discoideum (Social amoeba): pnpo, Pyridoxine-5'-phosphate oxidase (Q54YS6; physiological direction left-to-right; by similarity)
- Ectopseudomonas mendocina (strain ymp) (Pseudomonas mendocina): pdxH, Pyridoxine/pyridoxamine 5'-phosphate oxidase (A4XS85; by sequence model)
- Edwardsiella ictaluri (strain 93-146): pdxH, Pyridoxine/pyridoxamine 5'-phosphate oxidase (C5BE32; by sequence model)
- Ehrlichia canis (strain Jake): pdxH, Pyridoxine/pyridoxamine 5'-phosphate oxidase (Q3YSS1; by sequence model)
- Ehrlichia chaffeensis (strain ATCC CRL-10679 / Arkansas): pdxH, Pyridoxine/pyridoxamine 5'-phosphate oxidase (Q2GFR2; by sequence model)
- Ehrlichia ruminantium (strain Gardel): pdxH, Pyridoxine/pyridoxamine 5'-phosphate oxidase (Q5FH81; by sequence model)
- Ehrlichia ruminantium (strain Welgevonden): pdxH, Pyridoxine/pyridoxamine 5'-phosphate oxidase (Q5HBZ2; by sequence model)
- Enterobacter sp. (strain 638): pdxH, Pyridoxine/pyridoxamine 5'-phosphate oxidase (A4W9V9; by sequence model)
- Erwinia tasmaniensis (strain DSM 17950 / CFBP 7177 / CIP 109463 / NCPPB 4357 / Et1/99): pdxH, Pyridoxine/pyridoxamine 5'-phosphate oxidase (B2VEN4; by sequence model)
- Erythrobacter litoralis (strain HTCC2594): pdxH, Pyridoxine/pyridoxamine 5'-phosphate oxidase (Q2N6B2; by sequence model)
- Escherichia coli (strain 55989 / EAEC): pdxH, Pyridoxine/pyridoxamine 5'-phosphate oxidase (B7L5J1; by sequence model)
- Escherichia coli (strain ATCC 8739 / DSM 1576 / NBRC 3972 / NCIMB 8545 / WDCM 00012 / Crooks): pdxH, Pyridoxine/pyridoxamine 5'-phosphate oxidase (B1IQB6; by sequence model)
- Escherichia coli (strain K12 / DH10B): pdxH, Pyridoxine/pyridoxamine 5'-phosphate oxidase (B1XFV0; by sequence model)
- Escherichia coli (strain K12 / MC4100 / BW2952): pdxH, Pyridoxine/pyridoxamine 5'-phosphate oxidase (C4ZYA1; by sequence model)
- Escherichia coli (strain SE11): pdxH, Pyridoxine/pyridoxamine 5'-phosphate oxidase (B6IB77; by sequence model)
- Escherichia coli (strain SMS-3-5 / SECEC): pdxH, Pyridoxine/pyridoxamine 5'-phosphate oxidase (B1LEP8; by sequence model)
- Escherichia coli (strain UTI89 / UPEC): pdxH, Pyridoxine/pyridoxamine 5'-phosphate oxidase (Q1RBF7; by sequence model)
- Escherichia coli O127:H6 (strain E2348/69 / EPEC): pdxH, Pyridoxine/pyridoxamine 5'-phosphate oxidase (B7URX9; by sequence model)
- Escherichia coli O139:H28 (strain E24377A / ETEC): pdxH, Pyridoxine/pyridoxamine 5'-phosphate oxidase (A7ZMA0; by sequence model)
- Escherichia coli O157:H7: pdxH, Pyridoxine/pyridoxamine 5'-phosphate oxidase (Q8X647; by sequence model)
- Escherichia coli O157:H7 (strain EC4115 / EHEC): pdxH, Pyridoxine/pyridoxamine 5'-phosphate oxidase (B5Z472; by sequence model)
- Escherichia coli O17:K52:H18 (strain UMN026 / ExPEC): pdxH, Pyridoxine/pyridoxamine 5'-phosphate oxidase (B7NB92; by sequence model)
- Escherichia coli O1:K1 / APEC: pdxH, Pyridoxine/pyridoxamine 5'-phosphate oxidase (A1ABI3; by sequence model)
- Escherichia coli O45:K1 (strain S88 / ExPEC): pdxH, Pyridoxine/pyridoxamine 5'-phosphate oxidase (B7M9Z2; by sequence model)
- Escherichia coli O6:H1 (strain CFT073 / ATCC 700928 / UPEC): pdxH, Pyridoxine/pyridoxamine 5'-phosphate oxidase (Q8FH87; by sequence model)
- Escherichia coli O6:K15:H31 (strain 536 / UPEC): pdxH, Pyridoxine/pyridoxamine 5'-phosphate oxidase (Q0THJ0; by sequence model)
- Escherichia coli O7:K1 (strain IAI39 / ExPEC): pdxH, Pyridoxine/pyridoxamine 5'-phosphate oxidase (B7NTZ4; by sequence model)
- Escherichia coli O8 (strain IAI1): pdxH, Pyridoxine/pyridoxamine 5'-phosphate oxidase (B7M0J5; by sequence model)
- Escherichia coli O81 (strain ED1a): pdxH, Pyridoxine/pyridoxamine 5'-phosphate oxidase (B7MVB6; by sequence model)
- Escherichia coli O9:H4 (strain HS): pdxH, Pyridoxine/pyridoxamine 5'-phosphate oxidase (A8A0I1; by sequence model)
- Escherichia fergusonii (strain ATCC 35469 / DSM 13698 / CCUG 18766 / IAM 14443 / JCM 21226 / LMG 7866 / NBRC 102419 / NCTC 12128 / CDC 0568-73): pdxH, Pyridoxine/pyridoxamine 5'-phosphate oxidase (B7LQN2; by sequence model)
- Flavobacterium johnsoniae (strain ATCC 17061 / DSM 2064 / JCM 8514 / BCRC 14874 / CCUG 350202 / NBRC 14942 / NCIMB 11054 / UW101) (Cytophaga johnsonae): pdxH, Pyridoxine/pyridoxamine 5'-phosphate oxidase (A5FB76; by sequence model)
- Flavobacterium psychrophilum (strain ATCC 49511 / DSM 21280 / CIP 103535 / JIP02/86): pdxH, Pyridoxine/pyridoxamine 5'-phosphate oxidase (A6H098; by sequence model)
- Frankia alni (strain DSM 45986 / CECT 9034 / ACN14a): pdxH, Pyridoxine/pyridoxamine 5'-phosphate oxidase (Q0RUF3; by sequence model)
- Frankia casuarinae (strain DSM 45818 / CECT 9043 / HFP020203 / CcI3): pdxH, Pyridoxine/pyridoxamine 5'-phosphate oxidase (Q2JGW9; by sequence model)
- Gillisella ampelina (strain ATCC BAA-846 / DSM 112012 / S4) (Agrobacterium vitis): pdxH, Pyridoxine/pyridoxamine 5'-phosphate oxidase (B9JSN3; by sequence model)
- Gloeothece citriformis (strain PCC 7424) (Cyanothece sp. (strain PCC 7424)): pdxH, Pyridoxine/pyridoxamine 5'-phosphate oxidase (B7K9I2; by sequence model)
- Gluconobacter oxydans (strain 621H) (Gluconobacter suboxydans): pdxH, Pyridoxine/pyridoxamine 5'-phosphate oxidase (Q5FPH2; by sequence model)
- Granulibacter bethesdensis (strain ATCC BAA-1260 / CGDNIH1): pdxH, Pyridoxine/pyridoxamine 5'-phosphate oxidase (Q0BVM8; by sequence model)
- Haemophilus ducreyi (strain 35000HP / ATCC 700724): pdxH, Pyridoxine/pyridoxamine 5'-phosphate oxidase (Q7VP83; by sequence model)
- Haemophilus influenzae (strain 86-028NP): pdxH, Pyridoxine/pyridoxamine 5'-phosphate oxidase (Q4QM38; by sequence model)
- Haemophilus influenzae (strain ATCC 51907 / DSM 11121 / KW20 / Rd): pdxH, Pyridoxine/pyridoxamine 5'-phosphate oxidase (P44909; by sequence model)
- Hahella chejuensis (strain KCTC 2396): pdxH, Pyridoxine/pyridoxamine 5'-phosphate oxidase (Q2SDP4; by sequence model)
- Halorhodospira halophila (strain DSM 244 / SL1) (Ectothiorhodospira halophila (strain DSM 244 / SL1)): pdxH, Pyridoxine/pyridoxamine 5'-phosphate oxidase (A1WXY4; by sequence model)
- Herminiimonas arsenicoxydans: pdxH, Pyridoxine/pyridoxamine 5'-phosphate oxidase (A4G883; by sequence model)
- Hydrogenovibrio crunogenus (strain DSM 25203 / XCL-2) (Thiomicrospira crunogena): pdxH2, Pyridoxine/pyridoxamine 5'-phosphate oxidase 2 (Q31E41; by sequence model); pdxH1, Pyridoxine/pyridoxamine 5'-phosphate oxidase 1 (Q31IR4; by sequence model)
- Hyphomonas neptunium (strain ATCC 15444): pdxH, Pyridoxine/pyridoxamine 5'-phosphate oxidase (Q0C3Z2; by sequence model)
- Idiomarina loihiensis (strain ATCC BAA-735 / DSM 15497 / L2-TR): pdxH, Pyridoxine/pyridoxamine 5'-phosphate oxidase (Q5QTW7; by sequence model)
- Jannaschia sp. (strain CCS1): pdxH, Pyridoxine/pyridoxamine 5'-phosphate oxidase (Q28PH0; by sequence model)
- Janthinobacterium sp. (strain Marseille) (Minibacterium massiliensis): pdxH, Pyridoxine/pyridoxamine 5'-phosphate oxidase (A6T1X9; by sequence model)
- Kineococcus radiotolerans (strain ATCC BAA-149 / DSM 14245 / SRS30216): pdxH, Pyridoxine/pyridoxamine 5'-phosphate oxidase (A6WE21; by sequence model)
- Klebsiella pneumoniae subsp. pneumoniae (strain ATCC 700721 / MGH 78578): pdxH, Pyridoxine/pyridoxamine 5'-phosphate oxidase (A6T9Y6; by sequence model)
- Legionella pneumophila (strain Corby): pdxH, Pyridoxine/pyridoxamine 5'-phosphate oxidase (A5IH19; by sequence model)
- Legionella pneumophila (strain Lens): pdxH, Pyridoxine/pyridoxamine 5'-phosphate oxidase (Q5WZ02; by sequence model)
- Legionella pneumophila (strain Paris): pdxH, Pyridoxine/pyridoxamine 5'-phosphate oxidase (Q5X7K4; by sequence model)
- Legionella pneumophila subsp. pneumophila (strain Philadelphia 1 / ATCC 33152 / DSM 7513): pdxH, Pyridoxine/pyridoxamine 5'-phosphate oxidase (Q5ZY37; by sequence model)
- Leptospira biflexa serovar Patoc (strain Patoc 1 / ATCC 23582 / Paris): pdxH, Pyridoxine/pyridoxamine 5'-phosphate oxidase (B0SPV0; by sequence model)
- Leptospira biflexa serovar Patoc (strain Patoc 1 / Ames): pdxH, Pyridoxine/pyridoxamine 5'-phosphate oxidase (B0SGE9; by sequence model)
- Leptospira borgpetersenii serovar Hardjo-bovis (strain JB197): pdxH, Pyridoxine/pyridoxamine 5'-phosphate oxidase (Q04R37; by sequence model)
- Leptospira borgpetersenii serovar Hardjo-bovis (strain L550): pdxH, Pyridoxine/pyridoxamine 5'-phosphate oxidase (Q04ZE7; by sequence model)
- Leptospira interrogans serogroup Icterohaemorrhagiae serovar Lai (strain 56601): pdxH, Pyridoxine/pyridoxamine 5'-phosphate oxidase (Q8F6Y3; by sequence model)
- Leptospira interrogans serogroup Icterohaemorrhagiae serovar copenhageni (strain Fiocruz L1-130): pdxH, Pyridoxine/pyridoxamine 5'-phosphate oxidase (Q72PF1; by sequence model)
- Leptothrix cholodnii (strain ATCC 51168 / LMG 8142 / SP-6) (Leptothrix discophora (strain SP-6)): pdxH, Pyridoxine/pyridoxamine 5'-phosphate oxidase (B1XYE2; by sequence model)
- Mannheimia succiniciproducens (strain KCTC 0769BP / MBEL55E): pdxH, Pyridoxine/pyridoxamine 5'-phosphate oxidase (Q65QT9; by sequence model)
- Maricaulis maris (strain MCS10) (Caulobacter maris): pdxH, Pyridoxine/pyridoxamine 5'-phosphate oxidase (Q0ARD7; by sequence model)
- Marinobacter nauticus (strain ATCC 700491 / DSM 11845 / VT8) (Marinobacter aquaeolei): pdxH, Pyridoxine/pyridoxamine 5'-phosphate oxidase (A1TWZ3; by sequence model)
- Mesorhizobium japonicum (strain LMG 29417 / CECT 9101 / MAFF 303099) (Mesorhizobium loti (strain MAFF 303099)): pdxH, Pyridoxine/pyridoxamine 5'-phosphate oxidase (Q986A0; by sequence model)
- Methylibium petroleiphilum (strain ATCC BAA-1232 / LMG 22953 / PM1): pdxH, Pyridoxine/pyridoxamine 5'-phosphate oxidase (A2SJZ5; by sequence model)
